Regulon: ArgR regulon
Species: Corynebacterium efficiens YS-314
Database: RegPrecise 3
Biological process: Arginine biosynthesis
Effector: Arginine
Regulator family: ArgR
Regulator locus tag: CE1531
Regulog: ArgR - Corynebacteriaceae
Regulator type: Transcription factor
Regulation mode: repressor
Size: 11 genes in 2 operons
Method: comparative genomics reconstruction; positions are relative to the first gene's start codon

Regulated operons:
- carA-carB-pyrF. Sites: TGCATATAATGCA at -93 (score 4.9); TGAATAAACTACA at -74 (score 4.7). Genes: carA (CE1730): Carbamoyl-phosphate synthase small chain (EC 6.3.5.5); carB (CE1729): Carbamoyl-phosphate synthase large chain (EC 6.3.5.5); pyrF (CE1728): Orotidine 5'-phosphate decarboxylase (EC 4.1.1.23).
- argC-argJ-argB-argD-argF-argR-argG-argH. Sites: TGCATAAACCTCA at -58 (score 3.6); TGAATAGTTTGCA at -35 (score 5.1). Genes: argC (CE1526): N-acetyl-gamma-glutamyl-phosphate reductase (EC 1.2.1.38); argJ (CE1527): Glutamate N-acetyltransferase (EC 2.3.1.35) / N-acetylglutamate synthase (EC 2.3.1.1); argB (CE1528): Acetylglutamate kinase (EC 2.7.2.8); argD (CE1529): Acetylornithine aminotransferase (EC 2.6.1.11); argF (CE1530): Ornithine carbamoyltransferase (EC 2.1.3.3); argR (CE1531): Arginine pathway regulatory protein ArgR, repressor of arg regulon; argG (CE1532): Argininosuccinate synthase (EC 6.3.4.5); argH (CE1533): Argininosuccinate lyase (EC 4.3.2.1).
